androst-4-ene-3,17-dione + reduced [NADPH--hemoprotein reductase] + O2 = 6beta-hydroxyandrost-4-ene-3,17-dione + oxidized [NADPH--hemoprotein reductase] + H2O + H(+)
Rhea reaction RHEA:47256

Participants:
- androst-4-ene-3,17-dione: CHEBI:16422; formula C19H26O2, charge 0; SMILES C[C@]12CCC(=O)C=C1CC[C@@H]1[C@@H]2CC[C@]2(C)C(=O)CC[C@@H]12
- reduced [NADPH--hemoprotein reductase]: GENERIC:11964; reactive part FMNH2 (CHEBI:57618)
- O2 [dioxygen]: CHEBI:15379; formula O2, charge 0; SMILES O=O
- 6beta-hydroxyandrost-4-ene-3,17-dione [6β-hydroxyandrost-4-ene-3,17-dione]: CHEBI:87571; formula C19H26O3, charge 0; SMILES C[C@]12CCC(=O)C=C1[C@H](O)C[C@@H]1[C@@H]2CC[C@]2(C)C(=O)CC[C@@H]12
- oxidized [NADPH--hemoprotein reductase]: GENERIC:11965; reactive part FMN (CHEBI:58210)
- H2O [water]: CHEBI:15377; formula H2O, charge 0; SMILES O
- H(+) [hydron]: CHEBI:15378; formula H, charge 1; SMILES [H+]
Reaction SMILES (left to right): [H][C@@]12CCC3=CC(=O)CC[C@]3(C)[C@@]1([H])CC[C@]1(C)C(=O)CC[C@@]21[H].CC1=C(C)C=C2C(=C1)NC1=C(NC(=O)NC1=O)N2C[C@H](O)[C@H](O)[C@H](O)COP(=O)([O-])[O-].O=O>>[H][C@@]12C[C@@H](O)C3=CC(=O)CC[C@]3(C)[C@@]1([H])CC[C@]1(C)C(=O)CC[C@@]21[H].CC1=C(C)C=C2C(=C1)/N=C1/C(=O)[N-]C(=O)N=C1N2C[C@H](O)[C@H](O)[C@H](O)COP(=O)([O-])[O-].[H]O[H].[H+]
Status: approved, chemically balanced.

Enzymes curated in Swiss-Prot (2 proteins, 1 organisms):
- Homo sapiens (Human): CYP3A4, Cytochrome P450 3A4 (P08684; physiological direction left-to-right; experimental; PMID:2732228); CYP3A5, Cytochrome P450 3A5 (P20815; physiological direction left-to-right; experimental; PMID:2732228)

Literature: PMID:1898086, PMID:2732228
